Possible Homo sapiens genes, matched automatically to the figure's text: MLXIPL, AKT3, PIK3R3, AKT2, PIK3CB, AKT1, PIK3R4, PIK3CA, MAP2K1, MAPK1, PIK3CG, MAPK3, PIK3R6, PIK3CD, PDK1, PCK2, PIK3R5, MAP2K2

Caption: A simplified diagram shows our current understanding of the role of insulin and curcumin on hepatic lipogenesis. Both insulin and curcumin can repress gluconeogenesis via activating the Akt signaling, which inactivates FoxO1 and the hepatic gluconeogenic pathway. Curcumin shares with insulin in using the IRS1/PI3K/Akt/TSC1/2/mTORC1 signaling cascade in activating SREBP-1c, although we are still unclear whether a yet to be defined receptor mediates the function of curcumin (indicated with the question mark). Importantly, both insulin and curcumin utilize the newly defined Pak1/MEK/ERK/Oct-1 signaling cascade in up-regulating ChREBPα transcription, leading to increased hepatic lipogenesis. The stimulation of ChREBPβ expression by insulin or curcumin is likely mediated by ChREBPα. The existence of possible feedback loop between Pak1 and Akt are illustrated with dotted arrows.
Paper: Pak1 mediates the stimulatory effect of insulin and curcumin on hepatic ChREBP expression. Kejing Zeng, et al. J Mol Cell Biol. 2017 Oct;9(5):384-394. PMC5907843, Figure 6
Pathway figure: Simplified diagram shows our current understanding of the role of insulin and curcumin on hepatic lipogenesis
